Gene cluster studied by experiment.
Organism: Bacteroides thetaiotaomicron
Genome: AE015928.1, 577559-595424
Loci: BT_0467-BT_0482
Evidence: gene chips
PMID: 23996813

Genes in order:

BT_0467, 1-1470 (+)
BT_0468, 1497-2663 (+): signal transduction protein, Fer4
BT_0469, 2702-3964 (+)
BT_0470, 3964-5193 (+)
BT_0471, 5200-6414 (+)
BT_0472, 6422-7180 (+)
BT_0473, 7190-8131 (+)
BT_0474, 8162-9208 (+)
BT_0475, 9222-9815 (+): signal transduction protein, SIS
BT_0476, 9820-10527 (+)
BT_0477, 10543-11013 (+)
BT_0478, 11010-12116 (+)
BT_0479, 12273-13097 (+): CAZyme, GT2_Glycos_transf_2 + GT2
BT_0480, 13155-14561 (+): transporter, TC 9.B.18.1.1
BT_0481, 14615-15415 (+): transporter, TC 1.B.18.3.3
BT_0482, 15428-17866 (+): transporter, TC 8.A.3.3.4

This is capsule polysaccharide degradation locus of Bacteroides thetaiotaomicron (PUL0255).